A biochemical reaction

Equation:
Capecitabine + H2O <=> 5'-Deoxy-5-fluorocytidine + 1-Pentanol + CO2

Compounds:
- H2O (C00001, H2O)
- CO2 (C00011, CO2)
- Capecitabine (C12650, C15H22FN3O6)
- 5'-Deoxy-5-fluorocytidine (C16635, C9H12FN3O4)
- 1-Pentanol (C16834, C5H12O)

Substrate-product pairs:
- Capecitabine / 1-Pentanol (RC00041)
- Capecitabine / 5'-Deoxy-5-fluorocytidine (RC02264)

Pathways:
- Drug metabolism - other enzymes (map00983)

The reaction described above: capecitabine hydrolase
KEGG reaction R08220

Enzymes:
- carboxylesterase (EC 3.1.1.1)

Orthologs:
- carboxylesterase 1 (CES1, K01044): human CES1
- carboxylesterase 2 (CES2, K03927): human CES2

Comment:
- multi-step reaction
